Complex: ASXL1-RXRA complex
Species: Homo sapiens
Database: CORUM
Description: Formation of the ASXL1-RXRA complex is ligand-dependent.
Functions: nucleus; positive regulation of DNA-templated transcription; cellular response to retinoic acid
Drugs: Using luciferase reporter gene experiments in HeLa cells, it was shown that alitretinoin (9-cis-retinoic acid) increases the activity of ASXL1-RXRA complex (PMID: 16606617).
Cell line: HEK293 cells
Purification: two hybrid; coimmunoprecipitation; gst pull down
Reference: PMID 16606617

Subunits (2):
- ASXL1 (ASXL transcriptional regulator 1): Polycomb group protein ASXL1
- RXRA (retinoid X receptor alpha): Retinoic acid receptor RXR-alpha
